Complex: Glutamate-cysteine ligase
Organism: Homo sapiens
Source: CORUM
Cell line: in vitro
Purification: molecular sieving
Reference: PMID 21657237
Synonyms: Gamma-glutamylcysteine synthetase; GCLC-GCLM heterodimer
Functions: glutamate-cysteine ligase activity

Subunits (2):
- GCLC (glutamate-cysteine ligase catalytic subunit): Glutamate--cysteine ligase catalytic subunit
- GCLM (glutamate-cysteine ligase modifier subunit): Glutamate--cysteine ligase regulatory subunit
